LIM protein complex LHX3-TGFB1I1-ISL1
Homo sapiens, CORUM

Functions: visual perception
Cell line: HEK293T cells
Purification: anti bait coimmunoprecipitation
Reference: PMID 28139974

Subunits (3):
- ISL1 (ISL LIM homeobox 1): Insulin gene enhancer protein ISL-1
- LHX3 (LIM homeobox 3): LIM/homeobox protein Lhx3
- TGFB1I1 (transforming growth factor beta 1 induced transcript 1): Transforming growth factor beta-1-induced transcript 1 protein
